# ZNF287 (zinc finger protein 287)

Organism: Homo sapiens
Source: CollecTRI
Content: signed transcription factor to target gene interactions collected from curated and text-mined resources

Targets with no sign in the literature, counted as activated by default (2):
- IL4 (interleukin 4): ExTRI; PMID 11093124
- IL5 (interleukin 5): ExTRI; PMID 11093124
